sarcosine + S-adenosyl-L-methionine = N,N-dimethylglycine + S-adenosyl-L-homocysteine + H(+)
Rhea reaction RHEA:15453

Left side:
- sarcosine [sarcosine zwitterion]: CHEBI:57433; formula C3H7NO2, charge 0; SMILES C[NH2+]CC(=O)[O-]
- S-adenosyl-L-methionine [S-adenosyl-L-methionine zwitterion]: CHEBI:59789; formula C15H23N6O5S, charge 1; SMILES C[S+](CC[C@H]([NH3+])C(=O)[O-])C[C@H]1O[C@@H](n2cnc3c(N)ncnc32)[C@H](O)[C@@H]1O
Right side:
- N,N-dimethylglycine [N,N-dimethylglycine zwitterion]: CHEBI:58251; formula C4H9NO2, charge 0; SMILES C[NH+](C)CC(=O)[O-]
- S-adenosyl-L-homocysteine [S-adenosyl-L-homocysteine zwitterion]: CHEBI:57856; formula C14H20N6O5S, charge 0; SMILES Nc1ncnc2c1ncn2[C@@H]1O[C@H](CSCC[C@H]([NH3+])C(=O)[O-])[C@@H](O)[C@H]1O
- H(+) [hydron]: CHEBI:15378; formula H, charge 1; SMILES [H+]
Reaction SMILES (left to right): C[NH2+]CC(=O)[O-].C[S+](CC[C@H]([NH3+])C(=O)[O-])C[C@H]1O[C@@H](N2C=NC3=C2N=CN=C3N)[C@H](O)[C@@H]1O>>C[NH+](C)CC(=O)[O-].NC1=NC=NC2=C1N=CN2[C@@H]1O[C@H](CSCC[C@H]([NH3+])C(=O)[O-])[C@@H](O)[C@H]1O.[H+]
Status: approved, chemically balanced.
Gene Ontology function: GO:0052730 sarcosine N-methyltransferase activity
Cross-references: MetaCyc RXN-9679; KEGG R07243
Comment: RHEA:15453 part of RHEA:32467 RHEA:15453 part of RHEA:32463 RHEA:15453 part of RHEA:32475

Enzymes curated in Swiss-Prot (6 proteins, 4 organisms):
- Actinopolyspora halophila: Glycine/sarcosine/dimethylglycine N-methyltransferase (Q9KJ20; physiological direction left-to-right; experimental; PMID:10896953)
- Aphanothece halophytica: Sarcosine/dimethylglycine N-methyltransferase (Q83WC3; physiological direction left-to-right; experimental; PMID:12466265); Glycine/sarcosine N-methyltransferase (Q83WC4; physiological direction left-to-right; experimental; PMID:12466265)
- Halorhodospira halochloris (Ectothiorhodospira halochloris): Sarcosine/dimethylglycine N-methyltransferase (Q9KJ21; physiological direction left-to-right; experimental; PMID:10896953, PMID:11319079); Glycine/sarcosine N-methyltransferase (Q9KJ22; physiological direction left-to-right; experimental; PMID:10896953, PMID:11319079)
- Parasynechococcus marenigrum (strain WH8102): bsmA, Glycine/sarcosine N-methyltransferase (Q7U4Z8; physiological direction left-to-right; experimental; PMID:17019606)

Literature: PMID:10896953, PMID:12466265, PMID:11319079
